MYL5: pathway-derived functional interactions
Reactome functional interaction network. Organism: Homo sapiens.

MYL5 acts on [catalysis, same complex, shared input] CALD1, ITGA1, ITGB5, LMOD1, PXN, SORBS1, SORBS3, TLN1, TPM1, TPM2, TPM3, TPM4, VCL.
MYL5 acts on and is acted on by [catalysis, same complex, shared input] MYH11.
MYL5 acts on and is acted on by [catalysis, shared input] MYL10, MYL11, MYL12A, MYL12B, MYL6, MYL6B, MYL7, MYL9.
MYL5 is acted on by [catalysis] MYLK.
MYL5 is functionally linked, without direction, to [same reaction] CALM3.